NGLY1: innate immunity interactions
Curated in InnateDB. Organism: Homo sapiens.

Phosphorylation of NGLY1 by SRPK2 (phosphorylation reaction; SRPK2 as enzyme, NGLY1 as enzyme target). protein kinase assay, PMID 23602568